Unpuzzling COVID-19: tissue-related signaling pathways associated with SARS-CoV-2 infection and transmission
Unpuzzling COVID-19: tissue-related signaling pathways associated with SARS-CoV-2 infection and transmission. Daniella S. Battagello, et al. Clin Sci (Lond). 2020 Aug;134(16):2137-2160. PMC7443512, Figure 2

SARS-CoV-2 infection down-regulates ACE2 expression and leads to the production of pro-inflammatory mediators, such as IL-6 []. Angiotensin-I (Ang-I) is converted into Ang-II by the ACE in the extracellular space. ACE2 is able to further cleave Ang-II to Ang(1-7), which binds MasR receptors on the cell surface and promotes anti-inflammatory, vasodilation and anti-fibrotic effects []. Since ACE2 is down-regulated during viral infection, this event will lead to the accumulation of Ang-II and binding to AT1R receptors on cellular membrane. AT1R signals through JAK-STAT and induces fibrosis, pro-inflammatory gene expression and vasoconstriction [,]. Multiple organs express ACE2 and are target for SARS-CoV-2. As they lose ACE2-mediated protection, Ang-II signaling contributes to the pathological findings observed in COVID-19 patients, such as disseminated coagulopathy and acute tissue damage [].

Automatic matches of the figure's words to Homo sapiens gene names (unchecked): IL1B, TNF, NLRP3, TLR8, TLR7, TLR3, MYD88, CASP1, IRF3, IRF7
